Text mining of the figure suggests these Homo sapiens genes: SOCS3, LEPR, STAT3, PPARA, ADIPOQ

Caption: Differentially methylated genes enriched in the adipocytokine signaling pathway. (A) Genes differentially methylated in the promoter region. (B) Genes differentially methylated in the gene body regions. The colors of the ellipses were shaded according to significance level. Red: the DNA methylation levels of the control group were significantly higher than those in the high carbohydrate (HC) group [log2ratio(control/HC) ≥ 0 and corrected p ≤ 0.05]. Green: the DNA methylation levels of the control group were significantly lower than those in the HC group [log2ratio(control/HC) ≥ 0 and corrected p ≤ 0.05]. Gray: not significantly changed.
Paper: Changes of DNA Methylation Pattern in Metabolic Pathways Induced by High-Carbohydrate Diet Contribute to Hyperglycemia and Fat Deposition in Grass Carp (Ctenopharyngodon idellus). Wen-Jing Cai, et al. Front Endocrinol (Lausanne). 2020;11:398. PMC7381294, Figure 6
Pathway figure: Differentially methylated genes enriched in the adipocytokine signaling pathway
